A mathematical model (Homo sapiens)

Compartments: compartment (size 1) NCIT:C94498

Species
- T_Tumor_Cells: initial 1e+06; CL:0001063
- L_CD8_T_Cells: initial 10
- D_Dendritic_Cells: initial 10; CL:0000451
- H_CD4_T_Cells: initial 5; CL:0000912

Reactions
1. Tumor_Growth: (nothing) => T_Tumor_Cells
   rate = compartment * Function_for_Tumor_Growth(a_1, T_Tumor_Cells, b_1__1)
   NCIT:C36294
2. Tumor_Death_CD8: T_Tumor_Cells => (nothing)
   modifier: L_CD8_T_Cells (raises the rate)
   rate = compartment * Function_for_Tumor_Death_CD8(alpha_1, T_Tumor_Cells, L_CD8_T_Cells)
   GO:0002419
3. Tumor_Death_Chemotherapy: T_Tumor_Cells => (nothing)
   rate = compartment * u_1 * T_Tumor_Cells
   GO:0008219, NCIT:C15632
4. CD8_Activation: (nothing) => L_CD8_T_Cells
   modifiers: D_Dendritic_Cells (raises the rate), H_CD4_T_Cells (raises the rate)
   rate = compartment * Function_for_CD8_Activation(beta_1, D_Dendritic_Cells, H_CD4_T_Cells, L_CD8_T_Cells)
   GO:0046649
5. CD8_Inactivation: L_CD8_T_Cells => (nothing)
   modifier: T_Tumor_Cells (raises the rate)
   rate = compartment * Function_for_CD8_Inactivation(alpha_2, T_Tumor_Cells, L_CD8_T_Cells)
   NCIT:C40846
6. CD8_Death: L_CD8_T_Cells => (nothing)
   rate = compartment * e * L_CD8_T_Cells
   GO:0008219
7. DC_Growth: (nothing) => D_Dendritic_Cells
   rate = compartment * Function_for_DC_Growth(a_2, D_Dendritic_Cells, b_2__1)
   NCIT:C18081
8. DC_Inactivation: D_Dendritic_Cells => (nothing)
   modifier: L_CD8_T_Cells (raises the rate)
   rate = compartment * Function_for_DC_Inactivation(beta_2, D_Dendritic_Cells, L_CD8_T_Cells)
   NCIT:C40846
9. DC_Immunotherapy: (nothing) => D_Dendritic_Cells
   rate = compartment * Constant_flux__irreversible(u_2)
   NCIT:C28976
10. CD4_Growth: (nothing) => H_CD4_T_Cells
   rate = compartment * Function_for_CD4_Growth(a_3, H_CD4_T_Cells, b_3__1)
   NCIT:C18081
11. CD4_Inactivation: H_CD4_T_Cells => (nothing)
   modifier: L_CD8_T_Cells (raises the rate)
   rate = compartment * Function_for_CD4_Inactivation(beta_3, H_CD4_T_Cells, L_CD8_T_Cells)
   NCIT:C40846

Functions
- Constant_flux__irreversible(v) = v
- Function_for_CD4_Growth(a_3, H, b_3) = a_3 * H * (1 - b_3 * H)
- Function_for_CD4_Inactivation(beta_3, H, L) = beta_3 * H * L
- Function_for_CD8_Inactivation(alpha_2, T, L) = alpha_2 * T * L
- Function_for_DC_Inactivation(beta_2, D, L) = beta_2 * D * L
- Function_for_CD8_Activation(beta_1, D, H, L) = beta_1 * (D + H) * L
- Function_for_Tumor_Growth(a_1, T, b_1) = a_1 * T * (1 - b_1 * T)
- Function_for_DC_Growth(a_2, D, b_2) = a_2 * D * (1 - b_2 * D)
- Function_for_Tumor_Death_CD8(alpha_1, T, L) = alpha_1 * T * L

Parameters
a_1 = 0.431; a_2 = 0.234; a_3 = 0.017; b_1__1 (b_1_-1) = 1.02e-09; b_2__1 (b_2_-1) = 1.25e-05; b_3__1 (b_3_-1) = 0.0005; e = 1.04e-08; alpha_1 = 4.2e-08; alpha_2 = 8e-10; beta_1 = 2e-05; beta_2 = 2e-05; beta_3 = 2e-05
u_1 = 0; u_2 = 0

This is Trisilowati2018 - Optimal control of tumor-immune system interaction with treatment (BioModels BIOMD0000000880).

Organism: Homo sapiens
Publication: doi:10.1063/1.5062816
Annotated as: NCIT:C9305, GO:0006955

This is a mathematical model of a growing tumor and its interaction with the immune system. The model consists of four populations: tumor cells, dendritic cells (representing the innate immune system), cytotoxic T cells, and helper T cells (as the specific immune system). The model is comprised of a system of ordinary differential equations.